Transport Inner Membrane in Salmonella enterica subsp. enterica serovar Typhimurium str. LT2 (part 2 of 2)
Subsystem of STM_v1_0, a genome-scale metabolic model of Salmonella enterica subsp. enterica serovar Typhimurium str. LT2. It holds 298 reactions and 198 genes.

156. Phosphatidate transport via ABC system (n-C16:1, periplasm)
   ATP [cytosol] + H2O [cytosol] + 1,2-dihexadec-9-enoyl-sn-glycerol 3-phosphate [cytosol] -> ADP [cytosol] + H+ [cytosol] + 1,2-dihexadec-9-enoyl-sn-glycerol 3-phosphate [periplasm] + Phosphate [cytosol]
   Genes: msbA

157. Phosphatidate transport via ABC system (n-C18:0, periplasm)
   ATP [cytosol] + H2O [cytosol] + 1,2-dioctadecanoyl-sn-glycerol 3-phosphate [cytosol] -> ADP [cytosol] + H+ [cytosol] + 1,2-dioctadecanoyl-sn-glycerol 3-phosphate [periplasm] + Phosphate [cytosol]
   Genes: msbA

158. Phosphatidate transport via ABC system (n-C18:1, periplasm)
   ATP [cytosol] + H2O [cytosol] + 1,2-dioctadec-11-enoyl-sn-glycerol 3-phosphate [cytosol] -> ADP [cytosol] + H+ [cytosol] + 1,2-dioctadec-11-enoyl-sn-glycerol 3-phosphate [periplasm] + Phosphate [cytosol]
   Genes: msbA

159. Phenylacetaldehyde reversible transport via proton symport (periplasm)
   H+ [periplasm] + Phenylacetaldehyde [periplasm] <-> H+ [cytosol] + Phenylacetaldehyde [cytosol]

160. L-Lyxose transport via proton symport (periplasm)
   H+ [periplasm] + L-Lyxose [periplasm] -> H+ [cytosol] + L-Lyxose [cytosol]
   Genes: rhaT

161. Phosphatidylethanolamine transport via ABC system (n-C12:0, periplasm)
   ATP [cytosol] + H2O [cytosol] + Phosphatidylethanolamine (didodecanoyl, n-C12:0) [cytosol] -> ADP [cytosol] + H+ [cytosol] + Phosphatidylethanolamine (didodecanoyl, n-C12:0) [periplasm] + Phosphate [cytosol]
   Genes: msbA

162. Phosphatidylethanolamine transport via ABC system (n-C14:0, periplasm)
   ATP [cytosol] + H2O [cytosol] + Phosphatidylethanolamine (ditetradecanoyl, n-C14:0) [cytosol] -> ADP [cytosol] + H+ [cytosol] + Phosphatidylethanolamine (ditetradecanoyl, n-C14:0) [periplasm] + Phosphate [cytosol]
   Genes: msbA

163. L-lactate reversible transport via proton symport (periplasm)
   H+ [periplasm] + L-Lactate [periplasm] <-> H+ [cytosol] + L-Lactate [cytosol]
   Genes: lldP

164. Phosphatidylglycerol transport via ABC system (n-C12:0, periplasm)
   ATP [cytosol] + H2O [cytosol] + Phosphatidylglycerol (didodecanoyl, n-C12:0) [cytosol] -> ADP [cytosol] + H+ [cytosol] + Phosphatidylglycerol (didodecanoyl, n-C12:0) [periplasm] + Phosphate [cytosol]
   Genes: msbA

165. Phosphatidylglycerol transport via ABC system (n-C14:0, periplasm)
   ATP [cytosol] + H2O [cytosol] + Phosphatidylglycerol (ditetradecanoyl, n-C14:0) [cytosol] -> ADP [cytosol] + H+ [cytosol] + Phosphatidylglycerol (ditetradecanoyl, n-C14:0) [periplasm] + Phosphate [cytosol]
   Genes: msbA

166. Phosphatidylethanolamine transport via ABC system (n-C14:1, periplasm)
   ATP [cytosol] + H2O [cytosol] + Phosphatidylethanolamine (ditetradec-7-enoyl, n-C14:1) [cytosol] -> ADP [cytosol] + H+ [cytosol] + Phosphatidylethanolamine (ditetradec-7-enoyl, n-C14:1) [periplasm] + Phosphate [cytosol]
   Genes: msbA

167. Phosphatidylethanolamine transport via ABC system (n-C16:0, periplasm)
   ATP [cytosol] + H2O [cytosol] + Phosphatidylethanolamine (dihexadecanoyl, n-C16:0) [cytosol] -> ADP [cytosol] + H+ [cytosol] + Phosphatidylethanolamine (dihexadecanoyl, n-C16:0) [periplasm] + Phosphate [cytosol]
   Genes: msbA

168. Phosphatidylethanolamine transport via ABC system (n-C16:1, periplasm)
   ATP [cytosol] + H2O [cytosol] + Phosphatidylethanolamine (dihexadec-9enoyl, n-C16:1) [cytosol] -> ADP [cytosol] + H+ [cytosol] + Phosphatidylethanolamine (dihexadec-9enoyl, n-C16:1) [periplasm] + Phosphate [cytosol]
   Genes: msbA

169. Phosphatidylethanolamine transport via ABC system (n-C18:0, periplasm)
   ATP [cytosol] + H2O [cytosol] + Phosphatidylethanolamine (dioctadecanoyl, n-C18:0) [cytosol] -> ADP [cytosol] + H+ [cytosol] + Phosphatidylethanolamine (dioctadecanoyl, n-C18:0) [periplasm] + Phosphate [cytosol]
   Genes: msbA

170. Phosphatidylethanolamine transport via ABC system (n-C18:1, periplasm)
   ATP [cytosol] + H2O [cytosol] + Phosphatidylethanolamine (dioctadec-11-enoyl, n-C18:1) [cytosol] -> ADP [cytosol] + H+ [cytosol] + Phosphatidylethanolamine (dioctadec-11-enoyl, n-C18:1) [periplasm] + Phosphate [cytosol]
   Genes: msbA

171. Phosphatidylglycerol transport via ABC system (n-C14:1, periplasm)
   ATP [cytosol] + H2O [cytosol] + Phosphatidylglycerol (ditetradec-7-enoyl, n-C14:1) [cytosol] -> ADP [cytosol] + H+ [cytosol] + Phosphatidylglycerol (ditetradec-7-enoyl, n-C14:1) [periplasm] + Phosphate [cytosol]
   Genes: msbA

172. Phosphatidylglycerol transport via ABC system (n-C16:0, periplasm)
   ATP [cytosol] + H2O [cytosol] + Phosphatidylglycerol (dihexadecanoyl, n-C16:0) [cytosol] -> ADP [cytosol] + H+ [cytosol] + Phosphatidylglycerol (dihexadecanoyl, n-C16:0) [periplasm] + Phosphate [cytosol]
   Genes: msbA

173. Phosphatidylglycerol transport via ABC system (n-C16:1, periplasm)
   ATP [cytosol] + H2O [cytosol] + Phosphatidylglycerol (dihexadec-9-enoyl, n-C16:1) [cytosol] -> ADP [cytosol] + H+ [cytosol] + Phosphatidylglycerol (dihexadec-9-enoyl, n-C16:1) [periplasm] + Phosphate [cytosol]
   Genes: msbA

174. Phosphatidylglycerol transport via ABC system (n-C18:0, periplasm)
   ATP [cytosol] + H2O [cytosol] + Phosphatidylglycerol (dioctadecanoyl, n-C18:0) [cytosol] -> ADP [cytosol] + H+ [cytosol] + Phosphatidylglycerol (dioctadecanoyl, n-C18:0) [periplasm] + Phosphate [cytosol]
   Genes: msbA

175. Phosphatidylglycerol transport via ABC system (n-C18:1, periplasm)
   ATP [cytosol] + H2O [cytosol] + Phosphatidylglycerol (dioctadec-11-enoyl, n-C18:1) [cytosol] -> ADP [cytosol] + H+ [cytosol] + Phosphatidylglycerol (dioctadec-11-enoyl, n-C18:1) [periplasm] + Phosphate [cytosol]
   Genes: msbA

176. Phosphatidylglycerophosphate transport via ABC system (n-C12:0, periplasm)
   ATP [cytosol] + H2O [cytosol] + Phosphatidylglycerophosphate (didodecanoyl, n-C12:0) [cytosol] -> ADP [cytosol] + H+ [cytosol] + Phosphatidylglycerophosphate (didodecanoyl, n-C12:0) [periplasm] + Phosphate [cytosol]
   Genes: msbA

177. D-Malate transport via proton symport (2 H) (periplasm)
   2 H+ [periplasm] + D-Malate [periplasm] -> 2 H+ [cytosol] + D-Malate [cytosol]
   Genes: dctA

178. Phosphatidylglycerophosphate transport via ABC system (n-C14:0, periplasm)
   ATP [cytosol] + H2O [cytosol] + Phosphatidylglycerophosphate (ditetradecanoyl, n-C14:0) [cytosol] -> ADP [cytosol] + H+ [cytosol] + Phosphatidylglycerophosphate (ditetradecanoyl, n-C14:0) [periplasm] + Phosphate [cytosol]
   Genes: msbA

179. Phosphatidylglycerophosphate transport via ABC system (n-C14:1, periplasm)
   ATP [cytosol] + H2O [cytosol] + Phosphatidylglycerophosphate (ditetradec-7-enoyl, n-C14:1) [cytosol] -> ADP [cytosol] + H+ [cytosol] + Phosphatidylglycerophosphate (ditetradec-7-enoyl, n-C14:1) [periplasm] + Phosphate [cytosol]
   Genes: msbA

180. Phosphatidylglycerophosphate transport via ABC system (n-C16:0, periplasm)
   ATP [cytosol] + H2O [cytosol] + Phosphatidylglycerophosphate (dihexadecanoyl, n-C16:0) [cytosol] -> ADP [cytosol] + H+ [cytosol] + Phosphatidylglycerophosphate (dihexadecanoyl, n-C16:0) [periplasm] + Phosphate [cytosol]
   Genes: msbA

181. Phosphatidylglycerophosphate transport via ABC system (n-C16:1, periplasm)
   ATP [cytosol] + H2O [cytosol] + Phosphatidylglycerophosphate (dihexadec-9-enoyl, n-C16:1) [cytosol] -> ADP [cytosol] + H+ [cytosol] + Phosphatidylglycerophosphate (dihexadec-9-enoyl, n-C16:1) [periplasm] + Phosphate [cytosol]
   Genes: msbA

182. Phosphatidylglycerophosphate transport via ABC system (n-C18:0, periplasm)
   ATP [cytosol] + H2O [cytosol] + Phosphatidylglycerophosphate (dioctadecanoyl, n-C18:0) [cytosol] -> ADP [cytosol] + H+ [cytosol] + Phosphatidylglycerophosphate (dioctadecanoyl, n-C18:0) [periplasm] + Phosphate [cytosol]
   Genes: msbA

183. Phosphatidylglycerophosphate transport via ABC system (n-C18:1, periplasm)
   ATP [cytosol] + H2O [cytosol] + Phosphatidylglycerophosphate (dioctadec-11-enoyl, n-C18:1) [cytosol] -> ADP [cytosol] + H+ [cytosol] + Phosphatidylglycerophosphate (dioctadec-11-enoyl, n-C18:1) [periplasm] + Phosphate [cytosol]
   Genes: msbA

184. Maltohexaose transport via ABC system (periplasm)
   ATP [cytosol] + H2O [cytosol] + Maltohexaose [periplasm] -> ADP [cytosol] + H+ [cytosol] + Maltohexaose [cytosol] + Phosphate [cytosol]
   Genes: malE and malF and malG and malK

185. Protoheme transport via ABC system (periplasm), EC 3.6.3.41
   ATP [cytosol] + H2O [cytosol] + Protoheme [cytosol] -> ADP [cytosol] + H+ [cytosol] + Protoheme [periplasm] + Phosphate [cytosol]
   Genes: ccmA and ccmB and ccmC

186. Maltopentaose transport via ABC system (periplasm)
   ATP [cytosol] + H2O [cytosol] + Maltopentaose [periplasm] -> ADP [cytosol] + H+ [cytosol] + Maltopentaose [cytosol] + Phosphate [cytosol]
   Genes: malE and malF and malG and malK

187. L-phenylalanine reversible transport via proton symport (periplasm)
   H+ [periplasm] + L-Phenylalanine [periplasm] <-> H+ [cytosol] + L-Phenylalanine [cytosol]
   Genes: pheP or aroP

188. Pantothenate sodium symporter (periplasm)
   Sodium [periplasm] + (R)-Pantothenate [periplasm] -> Sodium [cytosol] + (R)-Pantothenate [cytosol]
   Genes: panF

189. Maltotriose transport via ABC system (periplasm), EC 3.6.3
   ATP [cytosol] + H2O [cytosol] + Maltotriose [periplasm] -> ADP [cytosol] + H+ [cytosol] + Maltotriose [cytosol] + Phosphate [cytosol]
   Genes: malE and malF and malG and malK

190. Propanal transport via channel (periplasm)
   Propanal [cytosol] <-> Propanal [periplasm]

191. Na+/Propionate symporter (periplasm)
   Sodium [periplasm] + Propionate (n-C3:0) [periplasm] -> Sodium [cytosol] + Propionate (n-C3:0) [cytosol]
   Genes: putP

192. Maltotetraose transport via ABC system (periplasm), EC 3.6.3
   ATP [cytosol] + H2O [cytosol] + Maltotetraose [periplasm] -> ADP [cytosol] + H+ [cytosol] + Maltotetraose [cytosol] + Phosphate [cytosol]
   Genes: malE and malF and malG and malK

193. Maltose transport via ABC system (periplasm), EC 3.6.3.19
   ATP [cytosol] + H2O [cytosol] + Maltose [periplasm] -> ADP [cytosol] + H+ [cytosol] + Maltose [cytosol] + Phosphate [cytosol]
   Genes: malE and malF and malG and malK

194. L-Prolinylglycine (Pro-Gly) transport via ABC system (periplasm)
   ATP [cytosol] + H2O [cytosol] + L-Prolinylglycine [periplasm] -> ADP [cytosol] + H+ [cytosol] + Phosphate [cytosol] + L-Prolinylglycine [cytosol]
   Genes: dppA and dppB and dppC and dppD and dppF

195. L-proline transport via ABC system (periplasm)
   ATP [cytosol] + H2O [cytosol] + L-Proline [periplasm] -> ADP [cytosol] + H+ [cytosol] + Phosphate [cytosol] + L-Proline [cytosol]
   Genes: proV and proW and proX

196. Na+/Proline-L symporter (periplasm)
   Sodium [periplasm] + L-Proline [periplasm] -> Sodium [cytosol] + L-Proline [cytosol]
   Genes: putP

197. 3-phenylpropionate transport via proton symport, reversible (periplasm)
   H+ [periplasm] + Phenylpropanoate [periplasm] <-> H+ [cytosol] + Phenylpropanoate [cytosol]
   Genes: hcaT

198. Malate transport via proton symport (2 H) (periplasm)
   2 H+ [periplasm] + L-Malate [periplasm] -> 2 H+ [cytosol] + L-Malate [cytosol]
   Genes: dctA

199. Putrescine transport via ABC system (periplasm), EC 3.6.3.31
   ATP [cytosol] + H2O [cytosol] + Putrescine [periplasm] -> ADP [cytosol] + H+ [cytosol] + Phosphate [cytosol] + Putrescine [cytosol]
   Genes: (potF and potG and potH and potI) or (potA and potB and potC and potD)

200. Putrescine/ornithine antiporter (periplasm)
   Ornithine [cytosol] + Putrescine [periplasm] <-> Ornithine [periplasm] + Putrescine [cytosol]
   Genes: potE

201. Arginine/ornithine antiporter (periplasm)
   L-Arginine [periplasm] + Ornithine [cytosol] <-> L-Arginine [cytosol] + Ornithine [periplasm]
   Genes: ydgI

202. Arginine/agmatine antiport (periplasm)
   Agmatine [cytosol] + L-Arginine [periplasm] <-> Agmatine [periplasm] + L-Arginine [cytosol]
   Genes: yjdE

203. L-arginine transport out via proton antiport (cytoplasm to periplasm)
   L-Arginine [cytosol] + H+ [periplasm] -> L-Arginine [periplasm] + H+ [cytosol]
   Genes: yggA

204. L-arginine transport via ABC system (periplasm), EC 3.6.3.21
   L-Arginine [periplasm] + ATP [cytosol] + H2O [cytosol] -> ADP [cytosol] + L-Arginine [cytosol] + H+ [cytosol] + Phosphate [cytosol]
   Genes: (argT and hisM and hisP and hisQ) or (artI and artJ and artM and artP and artQ)

205. Ornithine transport via ABC system (periplasm), EC 3.6.3.21
   ATP [cytosol] + H2O [cytosol] + Ornithine [periplasm] -> ADP [cytosol] + H+ [cytosol] + Ornithine [cytosol] + Phosphate [cytosol]
   Genes: argT and hisM and hisP and hisQ

206. D-ribose transport via ABC system (periplasm), EC 3.6.3.17
   ATP [cytosol] + H2O [cytosol] + D-Ribose [periplasm] -> ADP [cytosol] + H+ [cytosol] + Phosphate [cytosol] + D-Ribose [cytosol]
   Genes: rbsA and rbsB and rbsC and rbsD

207. Putrescine transport in via proton symport
   H+ [periplasm] + Putrescine [periplasm] -> H+ [cytosol] + Putrescine [cytosol]
   Genes: potE

208. L-rhamnose transport via proton symport (periplasm)
   H+ [periplasm] + L-Rhamnose [periplasm] -> H+ [cytosol] + L-Rhamnose [cytosol]
   Genes: rhaT

209. Pyruvate reversible transport via proton symport (periplasm)
   H+ [periplasm] + Pyruvate [periplasm] <-> H+ [cytosol] + Pyruvate [cytosol]

210. L-serine reversible transport via proton symport (periplasm)
   H+ [periplasm] + L-Serine [periplasm] <-> H+ [cytosol] + L-Serine [cytosol]
   Genes: sdaC or tdcC

211. L-serine via sodium symport (periplasm)
   Sodium [periplasm] + L-Serine [periplasm] -> Sodium [cytosol] + L-Serine [cytosol]
   Genes: ygjU

212. Thiol:disulfide reductase (DsbG)
   Fused thiol:disulfide interchange protein (reduced) [cytosol] + Periplasmic disulfide isomerase/thiol-disulphide oxidase (oxidized) [periplasm] -> Fused thiol:disulfide interchange protein (oxidized) [cytosol] + Periplasmic disulfide isomerase/thiol-disulphide oxidase (reduced) [periplasm]
   Genes: dsbD and dsbG

213. Thymidine transport in via proton symport (periplasm)
   H+ [periplasm] + Thymidine [periplasm] -> H+ [cytosol] + Thymidine [cytosol]
   Genes: nupG or nupC

214. Thymidine transport in via proton symport (periplasm)
   H+ [periplasm] + Thymidine [periplasm] <-> H+ [cytosol] + Thymidine [cytosol]
   Genes: xapB

215. Thiamine transport via ABC system (periplasm)
   ATP [cytosol] + H2O [cytosol] + Thiamin [periplasm] -> ADP [cytosol] + H+ [cytosol] + Phosphate [cytosol] + Thiamin [cytosol]
   Genes: tbpA and yabK and yabJ

216. L-tyrosine reversible transport via proton symport (periplasm)
   H+ [periplasm] + L-Tyrosine [periplasm] <-> H+ [cytosol] + L-Tyrosine [cytosol]
   Genes: tyrP or aroP or pheP

217. Thymine transport out via proton antiport (periplasm)
   H+ [periplasm] + Thymine [cytosol] -> H+ [cytosol] + Thymine [periplasm]

218. L-tryptophan reversible transport via proton symport (periplasm)
   H+ [periplasm] + L-Tryptophan [periplasm] <-> H+ [cytosol] + L-Tryptophan [cytosol]
   Genes: aroP or mtr

219. Urea transport via facilitate diffusion (periplasm)
   Urea [periplasm] <-> Urea [cytosol]
   Genes: glpF

220. Spermidine transport via ABC system (periplasm), EC 3.6.3.31
   ATP [cytosol] + H2O [cytosol] + Spermidine [periplasm] -> ADP [cytosol] + H+ [cytosol] + Phosphate [cytosol] + Spermidine [cytosol]
   Genes: potA and potB and potC and potD

221. Uridine transport in via proton symport (periplasm)
   H+ [periplasm] + Uridine [periplasm] -> H+ [cytosol] + Uridine [cytosol]
   Genes: nupG or nupC

222. Uridine transport in via proton symport (periplasm)
   H+ [periplasm] + Uridine [periplasm] <-> H+ [cytosol] + Uridine [cytosol]
   Genes: xapB

223. L-valine transport via ABC system (periplasm)
   ATP [cytosol] + H2O [cytosol] + L-Valine [periplasm] -> ADP [cytosol] + H+ [cytosol] + Phosphate [cytosol] + L-Valine [cytosol]
   Genes: livF and livG and livH and livJ and livM

224. L-valine reversible transport via proton symport (periplasm)
   H+ [periplasm] + L-Valine [periplasm] <-> H+ [cytosol] + L-Valine [cytosol]
   Genes: brnQ

225. Uracil transport in via proton symport (periplasm)
   H+ [periplasm] + Uracil [periplasm] -> H+ [cytosol] + Uracil [cytosol]
   Genes: uraA

226. Xanthine transport in via proton symport (periplasm)
   H+ [periplasm] + Xanthine [periplasm] -> H+ [cytosol] + Xanthine [cytosol]
   Genes: yicE

227. Xanthine reversible transport (periplasm)
   Xanthine [periplasm] <-> Xanthine [cytosol]

228. Xanthosine transport via proton symport (periplasm)
   H+ [periplasm] + Xanthosine [periplasm] <-> H+ [cytosol] + Xanthosine [cytosol]
   Genes: xapB

229. L-xylulose transport in via proton symport (periplasm)
   H+ [periplasm] + L-Xylulose [periplasm] -> H+ [cytosol] + L-Xylulose [cytosol]
   Genes: yiaM and yiaN and yiaO

230. D-xylose transport in via proton symport (periplasm)
   H+ [periplasm] + D-Xylose [periplasm] -> H+ [cytosol] + D-Xylose [cytosol]
   Genes: STM0042

231. AEP transport via ABC system periplasm
   2-Aminoethylphosphonate [periplasm] + ATP [cytosol] + H2O [cytosol] -> 2-Aminoethylphosphonate [cytosol] + ADP [cytosol] + H+ [cytosol] + Phosphate [cytosol]
   Genes: phnV and phnU and phnS and phnT

232. 4 hydroxyphenylacetate transport in via proton symport periplasm
   4 Hydroxyphenylacetic acid C8H8O3 [periplasm] + H+ [periplasm] -> 4 Hydroxyphenylacetic acid C8H8O3 [cytosol] + H+ [cytosol]
   Genes: hpaX

233. Aminoimidazole riboside facilitated transport periplasm
   Aminoimidazole-riboside [periplasm] <-> Aminoimidazole-riboside [cytosol]

234. Residual atoms of reaction DMBZIDSYN facilitated transport periplasm
   Residual-atoms-of-reaction-DMBZIDSYN [periplasm] <-> Residual-atoms-of-reaction-DMBZIDSYN [cytosol]

235. Salmochelin S4 transport via ABC system periplasm
   ATP [cytosol] + H2O [cytosol] + Salmochelin-S4 [cytosol] -> ADP [cytosol] + H+ [cytosol] + Phosphate [cytosol] + Salmochelin-S4 [periplasm]
   Genes: iroC

236. Enterochelin transport2 via ABC system periplasm
   ATP [cytosol] + Enterochelin [cytosol] + H2O [cytosol] -> ADP [cytosol] + Enterochelin [periplasm] + H+ [cytosol] + Phosphate [cytosol]
   Genes: iroC

237. Salmochelin SX facilitated transport periplasm
   Salmochelin-SX [periplasm] <-> Salmochelin-SX [cytosol]

238. Cytosine transport in via proton symport (periplasm)
   Cytosine [periplasm] + H+ [periplasm] -> Cytosine [cytosol] + H+ [cytosol]
   Genes: STM3333

239. 3 Phospho D glycerate phosphate antiporter periplasm
   3-Phospho-D-glycerate [periplasm] + Phosphate [cytosol] -> 3-Phospho-D-glycerate [cytosol] + Phosphate [periplasm]
   Genes: pgtP

240. D Glycerate 2 phosphate phosphate antiporter periplasm
   D-Glycerate 2-phosphate [periplasm] + Phosphate [cytosol] -> D-Glycerate 2-phosphate [cytosol] + Phosphate [periplasm]
   Genes: pgtP

241. Phosphoenolpyruvate phosphate antiporter periplasm
   Phosphoenolpyruvate [periplasm] + Phosphate [cytosol] -> Phosphoenolpyruvate [cytosol] + Phosphate [periplasm]
   Genes: pgtP

242. N-Acetyl-D-glucosamine transport via PEP:Pyr PTS  (periplasm)
   N-Acetyl-D-glucosamine [periplasm] + Phosphoenolpyruvate [cytosol] -> N-Acetyl-D-glucosamine 6-phosphate [cytosol] + Pyruvate [cytosol]
   Genes: (crr and ptsG and ptsH and ptsI) or (nagE and ptsH and ptsI)

243. N-acetyl-D-mannosamine transport via PTS  (periplasm)
   N-Acetyl-D-mannosamine [periplasm] + Phosphoenolpyruvate [cytosol] -> N-Acetyl-D-mannosamine 6-phosphate [cytosol] + Pyruvate [cytosol]
   Genes: manX and manY and manZ and ptsH and ptsI

244. L-ascorbate transport via PEP:Pyr PTS (periplasm)
   L-Ascorbate [periplasm] + Phosphoenolpyruvate [cytosol] -> L-ascorbate-6-phosphate [cytosol] + Pyruvate [cytosol]
   Genes: ptsH and ptsI and ptxA and sgaB and sgaT

245. Fructose transport via PEP:Pyr PTS (f6p generating) (periplasm)
   D-Fructose [periplasm] + Phosphoenolpyruvate [cytosol] -> D-Fructose 6-phosphate [cytosol] + Pyruvate [cytosol]
   Genes: manX and manY and manZ and ptsH and ptsI

246. D-fructose transport via PEP:Pyr PTS (periplasm)
   D-Fructose [periplasm] + Phosphoenolpyruvate [cytosol] -> D-Fructose 1-phosphate [cytosol] + Pyruvate [cytosol]
   Genes: fruA and fruF and ptsH and ptsI

247. D-glucosamine transport via PEP:Pyr PTS (periplasm)
   D-Glucosamine [periplasm] + Phosphoenolpyruvate [cytosol] -> D-Glucosamine 6-phosphate [cytosol] + Pyruvate [cytosol]
   Genes: manX and manY and manZ and ptsH and ptsI

248. D-glucose transport via PEP:Pyr PTS (periplasm)
   D-Glucose [periplasm] + Phosphoenolpyruvate [cytosol] -> D-Glucose 6-phosphate [cytosol] + Pyruvate [cytosol]
   Genes: (crr and ptsG and ptsH and ptsI) or (manX and manY and manZ and ptsH and ptsI) or (crr and malX and ptsH and ptsI)

249. D-mannose transport via PEP:Pyr PTS (periplasm)
   D-Mannose [periplasm] + Phosphoenolpyruvate [cytosol] -> D-Mannose 6-phosphate [cytosol] + Pyruvate [cytosol]
   Genes: manX and manY and manZ and ptsH and ptsI

250. Mannitol transport via PEP:Pyr PTS (periplasm)
   D-Mannitol [periplasm] + Phosphoenolpyruvate [cytosol] -> D-Mannitol 1-phosphate [cytosol] + Pyruvate [cytosol]
   Genes: mtlA and ptsH and ptsI

251. Maltose transport via PEP:Pyr PTS (periplasm)
   Maltose [periplasm] + Phosphoenolpyruvate [cytosol] -> Maltose 6'-phosphate [cytosol] + Pyruvate [cytosol]
   Genes: crr and malX and ptsH and ptsI

252. D-sorbitol transport via PEP:Pyr PTS (periplasm)
   Phosphoenolpyruvate [cytosol] + D-Sorbitol [periplasm] -> Pyruvate [cytosol] + D-Sorbitol 6-phosphate [cytosol]
   Genes: ptsH and ptsI and srlA and slrB and srlE

253. Trehalose transport via PEP:Pyr PTS (periplasm), EC 2.7.1.69
   Phosphoenolpyruvate [cytosol] + Trehalose [periplasm] -> Pyruvate [cytosol] + Alpha,alpha'-Trehalose 6-phosphate [cytosol]
   Genes: crr and ptsH and ptsI and treB

254. Galactitol transport via PEP:Pyr PTS (periplasm)
   Galactitol [periplasm] + Phosphoenolpyruvate [cytosol] -> Galactitol 1-phosphate [cytosol] + Pyruvate [cytosol]
   Genes: STM3258 and STM3259 and STM3260 and ptsH and ptsI

255. D Tagatose transport via PEPPyr PTS periplasm
   Phosphoenolpyruvate [cytosol] + D-Tagatose [periplasm] -> Pyruvate [cytosol] + D-Tagatose-1-phosphate [cytosol]
   Genes: STM3255 and STM3256 and ptsI

256. Tartrate facilitated transport periplasm
   L-tartrate [periplasm] <-> L-tartrate [cytosol]

257. Citrate transport via sodium symport periplasm
   Citrate [periplasm] + 2 Sodium [periplasm] -> Citrate [cytosol] + 2 Sodium [cytosol]
   Genes: STM0057

258. 2-dehydro-3-deoxy-D-gluconate transport via proton symport, reversible (periplasm)
   2-Dehydro-3-deoxy-D-gluconate [periplasm] + H+ [periplasm] <-> 2-Dehydro-3-deoxy-D-gluconate [cytosol] + H+ [cytosol]
   Genes: kdgT

259. Citrate proton symport periplasm
   Citrate [periplasm] + H+ [periplasm] -> Citrate [cytosol] + H+ [cytosol]
   Genes: citA

260. Citrate transport periplasm
   Citrate [periplasm] -> Citrate [cytosol]
   Genes: STM2786 and STM2787 and STM2788

261. Isocitrate transport periplasm
   Isocitrate [periplasm] -> Isocitrate [cytosol]
   Genes: STM2786 and STM2787 and STM2788

262. Thiol:disulfide reductase (DsbC)
   Protein disulfide isomerase II (oxidized) [periplasm] + Fused thiol:disulfide interchange protein (reduced) [cytosol] -> Protein disulfide isomerase II (reduced) [periplasm] + Fused thiol:disulfide interchange protein (oxidized) [cytosol]
   Genes: dsbC and dsbD

263. Cisaconitate transport periplasm
   Cis-Aconitate [periplasm] -> Cis-Aconitate [cytosol]
   Genes: STM2786 and STM2787 and STM2788

264. D Tartrate facilitated transport periplasm
   D-tartrate [periplasm] <-> D-tartrate [cytosol]
   Genes: STM3356

265. L-asparate transport via proton symport (3 H) (periplasm)
   L-Aspartate [periplasm] + 3 H+ [periplasm] -> L-Aspartate [cytosol] + 3 H+ [cytosol]
   Genes: dcuA or dcuB or STM3599

266. Ferrioxamine B fe transport via ABC system periplasm
   ATP [cytosol] + Ferrioxamine-B-fe [periplasm] + H2O [cytosol] -> ADP [cytosol] + Ferrioxamine-B-fe [cytosol] + H+ [cytosol] + Phosphate [cytosol]
   Genes: fhuB and fhuC and fhuD

267. Fumarate transport via proton symport (3 H) (periplasm)
   Fumarate [periplasm] + 3 H+ [periplasm] -> Fumarate [cytosol] + 3 H+ [cytosol]
   Genes: dcuA or dcuB or dcuC or STM3599

268. Malate transport via proton symport (3 H) (periplasm)
   3 H+ [periplasm] + L-Malate [periplasm] -> 3 H+ [cytosol] + L-Malate [cytosol]
   Genes: dcuB or dcuA or STM3599

269. Ferrioxamine E fe transport via ABC system periplasm
   ATP [cytosol] + Ferrioxamine-E-fe [periplasm] + H2O [cytosol] -> ADP [cytosol] + Ferrioxamine-E-fe [cytosol] + H+ [cytosol] + Phosphate [cytosol]
   Genes: fhuB and fhuC and fhuD

270. Ferrioxamine G fe transport via ABC system periplasm
   ATP [cytosol] + Ferrioxamine-G-fe [periplasm] + H2O [cytosol] -> ADP [cytosol] + Ferrioxamine-G-fe [cytosol] + H+ [cytosol] + Phosphate [cytosol]
   Genes: fhuB and fhuC and fhuD

271. Ferrioxamine B facilitated transport periplasm
   Ferrioxamine-B [periplasm] <-> Ferrioxamine-B [cytosol]

272. Ferrioxamine E facilitated transport periplasm
   Ferrioxamine-E [periplasm] <-> Ferrioxamine-E [cytosol]

273. Ferrioxamine G facilitated transport periplasm
   Ferrioxamine-G [periplasm] <-> Ferrioxamine-G [cytosol]

274. Deoxy D ribose transport via proton symport periplasm
   Deoxyribose [periplasm] + H+ [periplasm] <-> Deoxyribose [cytosol] + H+ [cytosol]
   Genes: STM3792

275. L-arabinose transport via proton symport (periplasm)
   L-Arabinose [periplasm] + H+ [periplasm] <-> L-Arabinose [cytosol] + H+ [cytosol]
   Genes: araE

276. L-arabinose transport via proton antiport (periplasm)
   L-Arabinose [cytosol] + H+ [periplasm] -> L-Arabinose [periplasm] + H+ [cytosol]
   Genes: ydeA

277. D-carnitine transport via ABC system (periplasm)
   ATP [cytosol] + D-Carnitine [periplasm] + H2O [cytosol] -> ADP [cytosol] + D-Carnitine [cytosol] + H+ [cytosol] + Phosphate [cytosol]
   Genes: proV and proW and proX

278. D-carnitine outward transport (H+ antiport)
   D-Carnitine [periplasm] + H+ [periplasm] <-> D-Carnitine [cytosol] + H+ [cytosol]
   Genes: proP

279. L-carnitine/D-carnitine antiporter (periplasm)
   D-Carnitine [cytosol] + L-Carnitine [periplasm] -> D-Carnitine [periplasm] + L-Carnitine [cytosol]
   Genes: caiT

280. Lysine/Cadaverine antiporter (periplasm)
   1,5-Diaminopentane [cytosol] + H+ [periplasm] + L-Lysine [periplasm] -> 1,5-Diaminopentane [periplasm] + H+ [cytosol] + L-Lysine [cytosol]
   Genes: cadB

281. L-lysine transport out via proton antiport (cytoplasm to periplasm)
   H+ [periplasm] + L-Lysine [cytosol] -> H+ [cytosol] + L-Lysine [periplasm]
   Genes: yggA

282. L-lysine transport via ABC system (periplasm), EC 3.6.3.21
   ATP [cytosol] + H2O [cytosol] + L-Lysine [periplasm] -> ADP [cytosol] + H+ [cytosol] + L-Lysine [cytosol] + Phosphate [cytosol]
   Genes: argT and hisM and hisP and hisQ

283. L-lysine transport in via proton symport (periplasm)
   H+ [periplasm] + L-Lysine [periplasm] -> H+ [cytosol] + L-Lysine [cytosol]
   Genes: lysP

284. L-cysteine export via ABC system (cytoplasm to periplasm), EC 3.6.3.21
   ATP [cytosol] + L-Cysteine [cytosol] + H2O [cytosol] -> ADP [cytosol] + L-Cysteine [periplasm] + H+ [cytosol] + Phosphate [cytosol]
   Genes: cydC and cydD

285. L-cysteine uptake via ABC system (periplasm), EC 3.6.3.21
   ATP [cytosol] + L-Cysteine [periplasm] + H2O [cytosol] -> ADP [cytosol] + L-Cysteine [cytosol] + H+ [cytosol] + Phosphate [cytosol]

286. L-cysteine export via facilitated transport
   L-Cysteine [cytosol] -> L-Cysteine [periplasm]
   Genes: yfiK or ydeD

287. Formate transport via proton symport (uptake only, periplasm)
   Formate [periplasm] + H+ [periplasm] -> Formate [cytosol] + H+ [cytosol]
   Genes: focA

288. Formate transport via diffusion (cytoplasm to periplasm)
   Formate [cytosol] -> Formate [periplasm]
   Genes: focA

289. Glutathione export via ABC system (cytoplasm to periplasm)
   ATP [cytosol] + Reduced glutathione [cytosol] + H2O [cytosol] -> ADP [cytosol] + Reduced glutathione [periplasm] + H+ [cytosol] + Phosphate [cytosol]
   Genes: cydC and cydD

290. Reduced glutathione via ABC system (periplasm)
   ATP [cytosol] + Reduced glutathione [periplasm] + H2O [cytosol] -> ADP [cytosol] + Reduced glutathione [cytosol] + H+ [cytosol] + Phosphate [cytosol]
   Genes: yliA and yliB and yliC and yliD

291. Indole transport via proton symport, irreversible (periplasm)
   H+ [cytosol] + Indole [cytosol] -> H+ [periplasm] + Indole [periplasm]
   Genes: acrE and acrF

292. Indole transport via proton symport, reversible (periplasm)
   H+ [periplasm] + Indole [periplasm] <-> H+ [cytosol] + Indole [cytosol]
   Genes: mtr

293. Melibiose transport in via symport (periplasm)
   H+ [periplasm] + Melibiose [periplasm] -> H+ [cytosol] + Melibiose [cytosol]
   Genes: melB

294. Melibiose transport in via antiport (periplasm)
   H+ [periplasm] + Melibiose [cytosol] -> H+ [cytosol] + Melibiose [periplasm]
   Genes: ydeA

295. L-threonine transport via ABC system (periplasm)
   ATP [cytosol] + H2O [cytosol] + L-Threonine [periplasm] -> ADP [cytosol] + H+ [cytosol] + Phosphate [cytosol] + L-Threonine [cytosol]
   Genes: livF and livG and livH and livJ and livM

296. L-threonine efflux transport via proton antiport (periplasm)
   H+ [periplasm] + L-Threonine [cytosol] -> H+ [cytosol] + L-Threonine [periplasm]
   Genes: ybiF or rhtC

297. L-threonine reversible transport via proton symport (periplasm)
   H+ [periplasm] + L-Threonine [periplasm] <-> H+ [cytosol] + L-Threonine [cytosol]
   Genes: tdcC

298. L-threonine  via sodium symport (periplasm)
   Sodium [periplasm] + L-Threonine [periplasm] -> Sodium [cytosol] + L-Threonine [cytosol]
   Genes: ygjU